Macrophage migration inhibitory factor (MIF, UniProt P14174)

Organism: Homo sapiens
EC: 5.3.2.1; 5.3.3.12
Copies in the complex: 2

Function:
Pro-inflammatory cytokine. Involved in the innate immune response to bacterial pathogens. The expression of MIF at sites of inflammation suggests a role as mediator in regulating the function of macrophages in host defense. Counteracts the anti-inflammatory activity of glucocorticoids. Has phenylpyruvate tautomerase and dopachrome tautomerase activity (in vitro), but the physiological substrate is not known. It is not clear whether the tautomerase activity has any physiological relevance, and whether it is important for cytokine activity.

Reactions catalysed:
4-Hydroxyphenylpyruvic acid => 2-Hydroxy-3-(4-hydroxyphenyl)propenoic acid